One subsystem of OptFlux repository model iCyn731, a genome-scale metabolic model of an organism that the file does not name: 1 reaction and 1 gene.
The model file names no subsystems; reactions are grouped by the subsystem or pathway that their identifiers have in BiGG, VMH, KEGG or MetaCyc, so a group may be only a fragment of its pathway.

- D-Arabinose5-phosphate <=> D-Ribulose5-phosphate in the cytosol. D-Arabinose-5-phosphate ketol-isomerase (EC 5.3.1.13), encoded by Cyan7425_4201.

Subsystem: superpathway of (Kdo)2-lipid A biosynthesis